AP2A2: pathway-derived functional interactions
Reactome functional interaction network. Organism: Homo sapiens.

AP2A2 acts on [activation, same complex, shared input] WNT5A.
AP2A2 acts on [activation] FZD2, FZD5, ROR2.
AP2A2 inhibits (-) [inhibition, same complex, shared input] CD3D, CD3G, CD4, CFTR, IGF2R, IL7R, KIAA0319, M6PR, SCARB2, SLC18A3, SLC2A8, TF, TFRC, TGOLN2, VAMP4.
AP2A2 is acted on by [activation] ARF6, ARFGAP1.
AP2A2 is acted on by [catalysis, same complex, shared input] MAPK1, RPS6KA1, RPS6KA2, RPS6KA3, RPS6KA4, RPS6KA5, RPS6KA6.
AP2A2 is acted on by [catalysis] DNAL4, PRKCA, PRKCB, PRKCG.
AP2A2 is functionally linked, without direction, to [same complex, shared input] AAK1, ACTA1, ACTA2, ACTB, ACTBL2, ACTC1, ACTG1, ACTG2, ACTR2, ACTR3, ADRB2, AGFG1, AMPH, AP2A1, AP2B1, AP2M1, AP2S1, APOB, AREG, ARPC1A, ARPC2, ARPC3, ARPC4, ARPC5, ARRB1, ARRB2, ATP6V1H, AVP, AVPR2, BIN1, BTC, CBL, CD74, CD8B, CHRM2, CLTA, CLTB, CLTC, CLTCL1, CTTN, DAB2, DNAJC6, DNM1, DNM2, DVL2, EFNB1, EFNB2, EFNB3, EGF, EGFR, EPGN, EPHB1, EPHB2, EPHB3, EPHB4, EPHB6, EPS15L1, EREG, FCHO1, FCHO2, FNBP1, FNBP1L, FZD4, GAK, GAPVD1, GRB2, HBEGF, HGS, HIP1, HIP1R, HLA-DPA1, HLA-DPB1, HLA-DQA1, HLA-DQA2, HLA-DQB1, HLA-DQB2, HLA-DRA, HLA-DRB1, HLA-DRB3, HLA-DRB4, HLA-DRB5, HSPA8, HTT, ITSN1, KIF4A, KIF4B, L1CAM, LDLR, LDLRAP1, LRP2, NECAP1, NGF, NTRK1, OCRL, PACSIN2, PCSK9, PICALM, PIK3C2A, RAB5A, REPS1, REPS2, RPS27A, SGIP1, SH3GL2, SH3KBP1, SNX9, STAM, STAM2, STON2, SYNJ1, SYNJ2, SYT1, SYT2, SYT9, TGFA, TRIP10, UBA52, UBB, UBC, VAMP2, VAMP3, VAMP7, VAMP8, VLDLR, WASL.
AP2A2 is functionally linked, without direction, to [same complex] ARPC1B, ARPC5L, DPYSL2, NUMB.
AP2A2 is functionally linked, without direction, to [shared input] GRIA1, GRIA2, GRIA3, GRIA4, GRIP1, GRIP2, PICK1.
AP2A2 is inhibited by (-) [inhibition, same complex, shared input] EPN1, EPN2, EPS15.
AP2A2 is inhibited by (-) [inhibition] UBQLN2.